L-threonine biosynthesis in Cupriavidus necator (strain ATCC 17699 / DSM 428 / KCTC 22496 / NCIMB 10442 / H16 / Stanier 337) (Ralstonia eutropha)

Class: Amino-acid biosynthesis

Sub-pathway: L-threonine from L-aspartate
Step 4 of 5: Homoserine kinase, gene thrB (H16_A2744), UniProt Q0K848, EC 2.7.1.39
  L-homoserine + ATP = O-phospho-L-homoserine + ADP + H(+) [RHEA:13985]
  Evidence for the pathway: by sequence model
